MNXR196145: reaction in the MetaNetX namespace

Reaction: 16alpha,22,26-Trihydroxycholesterol (MNXM1556138) = solanidine (MNXM7774)
Not balanced or not checked.
Compounds:
- 16alpha,22,26-Trihydroxycholesterol (MNXM1556138; keggC:C22448), C27H46O4, charge 0, SMILES CC(CO)CCC(O)[C@@H](C)[C@H]1[C@H](O)C[C@H]2[C@@H]3CC=C4C[C@@H](O)CC[C@]4(C)[C@H]3CC[C@]12C
- solanidine (MNXM7774; chebi:166996), C27H44NO, charge 1, SMILES C[C@H]1CC[C@@H]2[C@@H](C)[C@H]3[C@H](C[C@H]4[C@@H]5CC=C6C[C@@H](O)CC[C@]6(C)[C@H]5CC[C@]34C)[NH+]2C1

The same reaction in each source database:
- KEGG R08508: 16alpha,22,26-Trihydroxycholesterol <=> Solanidine
